A compound

Properties:
  Formula: C8H14N4OS
  Exact mass: 214.0888
  Mol weight: 214.29

Classification:
  Endocrine disrupting compounds > Pesticides and herbicides > Triazine herbicides
  Pesticides > Pesticides > Herbicides > Triazinone herbicides

Name of this compound: Metribuzin
KEGG compound C14332

Cross-references:
  CAS: 21087-64-9
  PubChem: 17395332
  ChEBI: 34846
  J-GLOBAL: J1.868F
